Organism: Homo sapiens

Regulation collected from pathway and interaction resources:
1. ZAP70 (Tyrosine-protein kinase ZAP-70) activates [this gene product] [HPRD, HPRD-phos, PhosphoNetworks, PhosphoPoint, PhosphoSite, REACH, RLIMS-P, SIGNOR, SPIKE, Sparser, Wang, iPTMnet, phosphoELM; PMID 14557276, 31377908, 16189514]
2. MAP4K1 (Mitogen-activated protein kinase kinase kinase kinase 1) acts on [this gene product] [HPRD, NetPath, PhosphoPoint, SPIKE, Wang; PMID 10567356, 14729663]
3. SYK (Tyrosine-protein kinase SYK) acts on [this gene product] [HPRD, Li2012, PhosphoPoint; PMID 9891087]
4. Signalling regulators without a cited paper, each activates [this gene product]: CD247, CD3D, CD3E, CD3G, CD4, HLA-DRA, HLA-DRB1, LCK [Wang]
5. Signalling regulators without a cited paper, each acts on [this gene product]: CDK2 [HPRD, PhosphoSite, iPTMnet, phosphoELM]
6. Phosphorylation at Ser283 by CDK2 [HPRD, PhosphoSite]
7. Phosphorylation at Ser284 by CDK2 [HPRD, PhosphoSite, phosphoELM]
8. Phosphorylation at Tyr334 by ZAP70 [HPRD, KEA, PhosphoNetworks, PhosphoSite, REACH, RLIMS-P, SIGNOR, Sparser, phosphoELM; PMID 14557276, 31377908]
9. Phosphorylation at Tyr335 by ZAP70 [HPRD, KEA; PMID 14557276]
10. Phosphorylation at Tyr343 by ZAP70 [HPRD, PhosphoSite, phosphoELM]
11. Phosphorylation at Tyr344 by ZAP70 [HPRD, KEA, PhosphoNetworks, PhosphoSite, REACH, SIGNOR, Sparser, phosphoELM; PMID 14557276, 31377908]
12. Phosphorylation at Tyr345 by ZAP70 [HPRD, KEA; PMID 14557276]
13. Phosphorylation at Tyr353 by ZAP70 [HPRD, PhosphoSite, phosphoELM]
14. Binding partners, no direction known: [this gene product] [HPRD, NetPath; PMID 12913069, 14729663, 18453588]; DNM2 [NetPath, SPIKE; PMID 18453588]; HERC2 [HINT, IntAct, SPIKE; PMID 17353931, 33961781]; NEURL4 [HINT, HPRD, IntAct; PMID 17353931, 33961781]; SH2D4A [HPRD, HuRI, IntAct, SPIKE; PMID 16189514, 19060904, 25416956]; SH3BP2 [DOMINO, HINT, HPRD, HuRI, IntAct, Lit-BM-17, SPIKE; PMID 17306257]

Intercellular roles and location: ecm, intracellular, plasma membrane
NetPath pathways: B cell receptor (BCR); T Cell Receptor (TCR); Thymic stromal lymphopoietin (TSLP)

Target: DBNL
Identifier: Q9UJU6
Protein name: Drebrin-like protein